Automatic matches of the figure's words to Homo sapiens gene names (unchecked): CXCL1, MIF, EPO

Caption: Rapid degradation of HIF-1α by the ubiquitin-proteasome pathway, during normoxia. Under hypoxic conditions, prolyl-hydroxylase activity is attenuated, which decreases the proteasomal degradation of intracellular HIF-1α. 2-OG analogues such as ICA can also result in HIF accumulation. The accumulated HIF-1α heterodimerizes with HIF-1β [aryl hydrocarbon receptor nuclear translocator protein (ARNT)] and translocates into the nucleus. The HIF-1 complex binds to DNA regulatory sequences (HRE), leading to subsequent transcription of target genes including VEGF, EPO and NOS (modified after Xia et al. Toxicol Sci. 2009 []). HIF-1α: hypoxia-inducible transcription factor-1α; ICA: 2-(1-chloro-4-hydroxyisoquinoline-3-carboxamido) acetate; HIF-1β: hypoxia-inducible transcription factor-1β; EPO: erythropoietin; HO-1: heme oxygenase-1; PHD: prolyl-hydroxylase domain; HRE: hypoxia response element; CXCL1: chemokine C-X-C ligand 1.
Paper: Prolyl-hydroxylase inhibitor activating hypoxia-inducible transcription factors reduce levels of transplant arteriosclerosis in a murine aortic allograft model. Christian Heim, et al. Interact Cardiovasc Thorac Surg. 2016 May;22(5):561-570. PMC4892133, Figure 1:
Pathway figure: Rapid degradation of HIF-1A by the ubiquitin-proteasome pathway, during normoxia
